# Arthrogryposis multiplex congenita, neurogenic, with myelin defect
KEGG disease H02358
Category: Nervous system disease

Arthrogryposis multiplex congenita, neurogenic, with myelin defect (AMCNMY) is caused by loss-of-function mutations in LGI4. LGI4 is a ligand secreted by Schwann cells that regulates peripheral nerve myelination via its cognate receptor ADAM22 expressed by neurons. The phenotypic spectrum of LGI4-related AMC varies from a most severe form with intrauterine onset resulting in utero death or termination to neonatal death to milder form with distal arthrogryposis, areflexia, developmental delay, and other variable features.

Genes:
LGI4 (leucine rich repeat LGI family member 4)

Parent group:
Arthrogryposis multiplex congenita

Classification:
Human diseases in ICD-11 classification > 20 Developmental anomalies > Multiple developmental anomalies or syndromes > LD26  Syndromes with limb anomalies as a major feature

Cross-references:
ICD-11: LD26.41
MeSH: C536614
OMIM: 617468

References:
Xue S et al. Loss-of-Function Mutations in LGI4, a Secreted Ligand Involved in Schwann Cell Myelination, Are Responsible for Arthrogryposis Multiplex Congenita. Am J Hum Genet 100:659-665 (2017) PMID:28318499 [LGI4]
Mishra S et al. A mild phenotype of LGI4-Related arthrogryposis multiplex congenita with intrafamilial variability. Eur J Med Genet 103756 (2019) PMID:31513940 [LGI4]
